Reaction catalysed:
- Endohydrolysis of 3-O-methyl-alpha-D-mannosyl-(1->4)-3-O-methyl-D-mannose linkages within (1,4)-3-O-methyl-alpha-D-mannan substrates

Swiss-Prot proteins (1 in 1 organisms):
- Mycolicibacterium hassiacum (strain DSM 44199 / CIP 105218 / JCM 12690 / 3849) (Mycobacterium hassiacum): mmpH (K5BIS0)

This is EC 3.2.1.221, MMP endo-(1,4)-3-O-methyl-alpha-D-mannosidase.
Other names: MMP alpha-(1->4)-endomannosidase
Class: Hydrolases (EC 3.-.-.-) > Glycosylases (EC 3.2.-.-) > Glycosidases, i.e. enzymes hydrolyzing O- and S-glycosyl compounds (EC 3.2.1.-)
Comments:
- The enzyme, present in mycobacterial species that produce 3-O-methylmannose polysaccharide (MMP), is involved in recycling and biosynthesis of the polymer.
- The enzyme has been shown to cleave substrates in the range of 11-14 mannose residues.
